Organism: Streptococcus sanguinis SK36
Source: RegPrecise 3
Regulator type: Transcription factor
Regulation mode: repressor
Size: 2 genes in 1 operons
Method: comparative genomics reconstruction; positions are relative to the first gene's start codon

Regulated operons:
- busA-busB. Site: AGTGACAACTCATTAAAATAAAAATGTAGTCACT at -55 (score 7.7). Genes: busA (SSA_0386): Glycine betaine ABC transporter, ATP-binding protein; busB (SSA_0385): Glycine betaine ABC transporter system, substrate binding and permease protein.

Regulon: BusR regulon
Biological process: Betaine utilization
Effector: Betaine
Regulator family: GntR/Others
Regulator locus tag: SSA_0387
Regulog: BusR - Streptococcaceae
